Holistic view of the engineering route in S. cerevisiae to effective 2-PE producer through Ehrlich pathway
Improvement of 2-phenylethanol production in Saccharomyces cerevisiae by evolutionary and rational metabolic engineering. Linghuan Zhu, et al. PLoS One. 2021;16(10):e0258180. PMC8525735, F1

Four categories of methods for manipulating the flux from L-phenylalanine to 2-phenylethanol were grouped and shown respectively. Metabolite abbreviations: L-Phe, L-phenylalanine; PPY, phenylpyruvate; PAA, phenylacetaldehyde; PAC, phenylacetate; 2-PE, 2-phenylethanol. Genes and enzymes: ARO8, ARO9, tyrB, aromatic aminotransferase; PDC1, PDC5, PDC6, pyruvate decarboxylase; ARO10, THI3, kdcA, phenylpyruvate decarboxylase; ALD2, ALD3, acetaldehyde dehydrogenase; ADH1, ADH2, ADH3, ADH4, ADH5, SFA1, alcohol dehydrogenase; lgox, L-glutamate oxidase.

Possible Homo sapiens genes, matched automatically to the figure's text: ADH5, ADH4, PPY, ADH1B, CD151, ADH6, ADH1C, ADH7, ADH1A, PACC1
